EC 1.10.3.2: laccase (BRENDA) (part 21 of 24)
Reaction: 4 benzenediol +

Protein in Gymnopus quercophilus: induction with ferulic acid, three isozymes [Farnet 2004]
Substrates and products in Gymnopus quercophilus: 2,2'-azinobis(3-ethylbenzothiazoline-6-sulfonic acid) + O2 -> ? + H2O [Farnet 2004]; 2,4,6-trichlorophenol + O2 -> ? [Farnet 2004]; 2,4-dichlorophenol + O2 -> ? [Farnet 2004]; 2-chlorophenol + O2 -> ? [Farnet 2004]; syringaldazine + O2 -> ? [Farnet 2004]
Inhibitors (-) in Gymnopus quercophilus: azide (strong) [Farnet 2004]; not inhibitory: EDTA. L-cysteine [Farnet 2004]
KM in Gymnopus quercophilus: 0.0042 mM for syringaldazine (pH 4.5) [Farnet 2004]; 0.0113 mM for 2,2'-azinobis(3-ethylbenzothiazoline-6-sulfonic acid) (pH 4.5) [Farnet 2004]
Subunits in Gymnopus quercophilus: x * 60000, SDS-PAGE [Farnet 2004]
Molecular weight in Gymnopus quercophilus: 60000 Da (x * 60000, SDS-PAGE) [Farnet 2004]
pH optimum in Gymnopus quercophilus: 4 (substrate 2,2-azinobis(3-ethylbenzothiazoline-6-sulfonic acid)) [Farnet 2004]; 4.5 (substrate syringaldazine) [Farnet 2004]
Thermal stability in Gymnopus quercophilus: 30 °C (24h, 100% residual activity, increase in activity by 80% after shift from room temperature to 30°C) [Farnet 2004]; 40 °C (24h, 100% residual activity, increase in activity by 100% after shift from room temperature to 40°C) [Farnet 2004]

Protein in Panus rudis: Q6T2T5 [Zhang 2006]
Substrates and products in Panus rudis: 2,2'-azinobis(3-ethylbenzothiazoline-6-sulfonic acid) + O2 -> ? [Zhang 2006]; Acid Green 27, Acid Violet 7 and Indigo Carmine are used in a dye decolorization assay, overview [Zhang 2006]
Metals and ions in Panus rudis: Cu2+ (His64 and His399 coordinate with T2 Cu and the other six histidines at positions 66, 109, 111, 401, 451 and 453 coordinate with the T3 Cu pair, a hydrogen bond between Glu460 and Ser113 causes a longer Cu1-N-His458 bond at T1 site, Cu2+ binding structure, overview) [Zhang 2006]
KM in Panus rudis: 0.1 mM for 2,2'-azinobis(3-ethylbenzothiazoline-6-sulfonic acid) (pH 4.5, 37°C) [Zhang 2006]
Specific activity in Panus rudis: 460 µmol/min/mg (purified enzyme, substrate 2,2'-azinobis(3-ethylbenzothiazoline-6-sulfonic acid)) [Zhang 2006]
Source tissue in Panus rudis: constitutive production in defined shaken liquid culture without induction [Zhang 2006]
Post-translational modification in Panus rudis: glycoprotein (contains 8% carbohydrate, five potential N-glycosylation sites Asn-X-Thr/Ser at positions 217, 387, 435, 471 and 477) [Zhang 2006]
Subunits in Panus rudis: x * 58000, glycosylated enzyme, SDS-PAGE, x * 53000, deglycosylated enzyme, SDS-PAGE [Zhang 2006]
Molecular weight in Panus rudis: 53000 Da (x * 58000, glycosylated enzyme, SDS-PAGE, x * 53000, deglycosylated enzyme, SDS-PAGE) [Zhang 2006]; 58000 Da (x * 58000, glycosylated enzyme, SDS-PAGE, x * 53000, deglycosylated enzyme, SDS-PAGE) [Zhang 2006]
pH optimum in Panus rudis: 3.5 [Zhang 2006]
Temperature optimum in Panus rudis: 60 °C [Zhang 2006]
pI in Panus rudis: 3.5 [Zhang 2006]
Cloning in Panus rudis: DNA and amino acid sequence determination and analysis, sequence comparison [Zhang 2006]
Purification in Panus rudis: native enzyme to homogeneity [Zhang 2006]

Protein in Desulfovibrio sp. A2: G2H480 (bifunctional copper oxidase and laccase, cf. EC 1.16.3.4) [Mancini 2017]
Substrates and products in Desulfovibrio sp. A2: 2,2'-azinobis(3-ethylbenzthiazoline-6-sulfonate) + O2 -> ? [Mancini 2017]; 2,3-dihydroxybenzoate + H2O -> ? [Mancini 2017]; 2,6-dimethoxyphenol + H2O -> ? [Mancini 2017]
KM in Desulfovibrio sp. A2: 0.022 mM for 2,2'-azinobis(3-ethylbenzthiazoline-6-sulfonate) (pH 7.0, 25°C) [Mancini 2017]
kcat in Desulfovibrio sp. A2: 0.038 s-1 for 2,3-Dihydroxybenzoate (pH 7.0, 25°C) [Mancini 2017]; 0.58 s-1 for 2,2'-azinobis(3-ethylbenzthiazoline-6-sulfonate) (pH 7.0, 25°C) [Mancini 2017]
Function in Desulfovibrio sp. A2: physiological function (when expressed in an Escherichia coli CueO knock-out strain, enzyme exhibits phenol oxidase activity in vivo and enhances the copper tolerance of the strain) [Mancini 2017]
Localisation in Desulfovibrio sp. A2: periplasm [Mancini 2017]
Subunits in Desulfovibrio sp. A2: x * 71000, calculated from sequence [Mancini 2017]
pH range in Desulfovibrio sp. A2: 5.1 (no activity with substrate [Cu(I)(bicinchoninate)2]3-) [Mancini 2017]
Cloning in Desulfovibrio sp. A2: expression in Escherichia coli [Mancini 2017]
Purification in Desulfovibrio sp. A2: recombinant protein, by Ni-NTA affinity chromatography [Mancini 2017]
Renaturation in Desulfovibrio sp. A2: the isolated enzyme does not exhibit any enzymatic activity and lacks the blue colour typical of multicopper oxidase. Supplementation of purified CueO with CuSO4 activates the enzyme and renders it blue [Mancini 2017]
Names used in Desulfovibrio sp. A2: CueO [Mancini 2017]; DA2_0547 (locus name) [Mancini 2017]

Protein in Colletotrichum gloeosporioides: studied in [Walker 1968]
Substrates and products in Colletotrichum gloeosporioides: 2 catechol + O2 -> 2 6-hydroxycyclohexa-2,4-dienone + 2 H2O [Walker 1968]; caffeic acid + O2 -> ? [Walker 1968]; chlorogenic acid + O2 -> ? [Walker 1968]; D-catechin + O2 -> ? [Walker 1968]; guaiacol + O2 -> 6-methoxycyclohexa-2,4-dienone + H2O [Walker 1968]; hydrocaffeic acid + O2 -> ? [Walker 1968]; overview [Walker 1968]; p-phenylenediamine + O2 -> ? + H2O [Walker 1968]
Inhibitors (-) in Colletotrichum gloeosporioides: 2,3-Dimercaptopropanol [Walker 1968]; 8-hydroxyquinoline [Walker 1968]; azide [Walker 1968]; Cationic detergents [Walker 1968]
Source tissue in Colletotrichum gloeosporioides: mycelium [Walker 1968]
pH optimum in Colletotrichum gloeosporioides: 6.5 [Walker 1968]

Protein in Lactifluus piperatus: studied in [Iwasaki 1967]
Substrates and products in Lactifluus piperatus: 2 catechol + O2 -> 2 6-hydroxycyclohexa-2,4-dienone + 2 H2O [Iwasaki 1967]; ascorbate + O2 -> ? [Iwasaki 1967]; DL-adrenaline + O2 -> ? [Iwasaki 1967]; ferrocyanide + O2 -> ? [Iwasaki 1967]; p-phenylenediamine + O2 -> ? + H2O [Iwasaki 1967]; pyrogallol + O2 -> ? [Iwasaki 1967]; quinol + O2 -> ? + H2O [Iwasaki 1967]
Inhibitors (-) in Lactifluus piperatus: 8-hydroxyquinoline (70% inhibition at 1 mM) [Iwasaki 1967]; diethyldithiocarbamate (15% inhibition at 1 mM) [Iwasaki 1967]; Ferrous sulfate [Iwasaki 1967]; potassium cyanide (90% at 1 mM) [Iwasaki 1967]
Molecular weight in Lactifluus piperatus: 67000 Da (gel filtration) [Iwasaki 1967]
pH optimum in Lactifluus piperatus: 5.8-5.9 [Iwasaki 1967]
Renaturation in Lactifluus piperatus: reconstitution of Cu-depleted enzyme [Iwasaki 1967]

Protein in Coptotermes formosanus: A0A1C9EFW4 [Geng 2016]
Substrates and products in Coptotermes formosanus: 2,6-dimethoxyphenol + O2 -> ? [Geng 2016]; hydroquinone + O2 -> ? [Geng 2016]; activities are below detection limits for veratryl alcohol, 2,2-azino-bis-(3-ethylbenzthiazoline-6-sulfonic acid) and ferulic acid [Geng 2016]
Inhibitors (-) in Coptotermes formosanus: H2O2 (significantly inhibits at above 4.85 mmol/l) [Geng 2016]
KM in Coptotermes formosanus: 2.93 mM for hydroquinone (pH 6.5, 30°C) [Geng 2016]; 6.82 mM for 2,6-dimethoxyphenol (pH 6.5, 30°C) [Geng 2016]
Source tissue in Coptotermes formosanus: foregut (mainly expressed in) [Geng 2016]; seldom in the midgut or hindgut [Geng 2016]; salivary gland (mainly expressed in) [Geng 2016]
Subunits in Coptotermes formosanus: x * 75000, SDS-PAGE [Geng 2016]
pH optimum in Coptotermes formosanus: 7 [Geng 2016]
pH range in Coptotermes formosanus: 6-7.5 (pH 6.0: about 50% of maximal activity, pH 7.5: abput 80% of maximal activity) [Geng 2016]
Cloning in Coptotermes formosanus: heterogeneously expressed in insect Sf9 cells [Geng 2016]
Names used in Coptotermes formosanus: LAC1 [Geng 2016]

Protein in Embryophyta: overview [Mayer 1987, Mayer 1979]
Reaction and mechanism in Embryophyta: 4 benzenediol + O2 = 4 benzosemiquinone + 2 H2O (discussion of mechanism) [Mayer 1987, Mayer 1979]; 4 benzenediol + O2 = 4 benzosemiquinone + 2 H2O (nonenzymatic disproportionation of 2 semiquinones to quinone and quinol) [Mayer 1979]
Natural substrates and products in Embryophyta: involved in decomposition of lignin, discussion of physiological role [Mayer 1987]
Substrates and products in Embryophyta: o-diphenol + O2 -> ? [Mayer 1987]; p-cresol + O2 -> 6-hydroxy-4-methylcyclohexa-2,4-dienone + H2O [Mayer 1987]
Metals and ions in Embryophyta: copper (4 gatom per mol) [Mayer 1987]
Localisation in Embryophyta: cytoplasm (of plants) [Mayer 1987]; extracellular [Mayer 1987]; intracellular [Mayer 1987]
Post-translational modification in Embryophyta: glycoprotein [Mayer 1987]
Molecular weight in Embryophyta: overview [Mayer 1987]
pH optimum in Embryophyta: overview [Mayer 1987]
pH stability in Embryophyta: unstable at alkaline pH [Mayer 1987]

Protein in Coriolopsis rigida: studied in [Saparrat 2002]
Natural substrates and products in Coriolopsis rigida: involved in production of oxygen free radicals [Saparrat 2002]
Substrates and products in Coriolopsis rigida: 2 catechol + O2 -> 2 6-hydroxycyclohexa-2,4-dienone + 2 H2O [Saparrat 2002]; 2,2'-azinobis(3-ethylbenzothiazoline-6-sulfonic acid) + O2 -> ? [Saparrat 2002]; 2,6-dimethoxyphenol + O2 -> ? + H2O [Saparrat 2002]; 4 syringic acid + O2 -> 4 4-carboxy-2,6-dimethoxyphenoxyl + 2 H2O [Saparrat 2002]; guaiacol + O2 -> 6-methoxycyclohexa-2,4-dienone + H2O [Saparrat 2002]; p-methoxyphenol + O2 -> ? + H2O [Saparrat 2002]; vanillic acid + O2 -> 4-carboxy-2-methoxycyclohexa-2,4-dienone + H2O [Saparrat 2002]; vanillin + O2 -> ? [Saparrat 2002]
Post-translational modification in Coriolopsis rigida: glycoprotein (both isoenzymes sugar content 9%, N-linked) [Saparrat 2002]
Molecular weight in Coriolopsis rigida: 55000 Da (gel filtration, laccase I and II) [Saparrat 2002]
pH optimum in Coriolopsis rigida: 2.5 (both isoenzymes, substrate 2,2'-azinobis(3-ethylbenzothiazoline-6-sulfonic acid)) [Saparrat 2002]; 3 (both isoenzymes, substrate 2,6-dimethoxyphenol) [Saparrat 2002]

Protein in Macrocybe gigantea: studied in [Wang 2004a, Khatami 2022]
Source tissue in Macrocybe gigantea: fruit body (dried) [Wang 2004a]
Subunits in Macrocybe gigantea: x * 63000, SDS-PAGE [Wang 2004a]; N-terminal amino acid sequence [Wang 2004a]
Molecular weight in Macrocybe gigantea: 63000 Da (x * 63000, SDS-PAGE) [Wang 2004a]
pH optimum in Macrocybe gigantea: 5 [Wang 2004a]
pH range in Macrocybe gigantea: 3-5 [Wang 2004a]; 8 (no enzymic activity above) [Wang 2004a]
Temperature optimum in Macrocybe gigantea: 50 °C [Wang 2004a]
Temperature range in Macrocybe gigantea: 50-80 °C [Wang 2004a]
Application in Macrocybe gigantea: medicine (inhibitory activity of enzyme against HIV-1 reverse transcriptase, 50% inhibition at 0.0095 mM) [Wang 2004a]; environmental protection (laccases are very important in removing environmental pollutants, detoxification from wastewater) [Khatami 2022]; environmental protection (laccases are very important in removing environmental pollutants. Detoxification from wastewater) [Khatami 2022]; industry (application of laccases in chemical processes and industrial usages, such as bioremediation, nanobiotechnology, woodworking industries, bleaching of paper pulp, dyeing in the textile industry) [Khatami 2022]

Protein in Deamia testudo: different isozymes [Kumar 2012]
Substrates and products in Deamia testudo: 4 2,6-dimethoxyphenol + O2 -> ? [Kumar 2012]; in the presence of metal ions (1 mM Cu2+ and 1 mM Mn2+), the enzyme form preheated at 6-90°C achieves 97% of Malachite green and 98.75% of Indigo blue (both at 2%, w/v) dye decolorization in 12 h. Activity with e.g. Alizarin red S, Congo red, Crystal violet, Eosin, Indigo blue, Lactophenol cotton blue, MG, Methylene blue, and Phenolphthalein, overview [Kumar 2012]
Metals and ions in Deamia testudo: Cu2+ (activates 40% at 1 mM) [Kumar 2012]; Mn2+ (activates 40% at 1 mM) [Kumar 2012]
Inhibitors (-) in Deamia testudo: cysteine-HCl (complete inhibition at 0.1 mM) [Kumar 2012]; EDTA (complete inhibition at 1 mM) [Kumar 2012]; Fe2+ (complete inhibition at 10 mM) [Kumar 2012]
Source tissue in Deamia testudo: cladode [Kumar 2012]
pH optimum in Deamia testudo: 10 (assay at) [Kumar 2012]
Temperature optimum in Deamia testudo: 60-90 °C (assay at) [Kumar 2012]
Temperature range in Deamia testudo: 30-100 °C (activity range) [Kumar 2012]
Stability in Deamia testudo: the purified native enzyme is stable in 4 M urea [Kumar 2012]
Purification in Deamia testudo: native enzyme from cladodes to homogeneity by anion exchange chromatography and gel filtration [Kumar 2012]

Protein in Opuntia vulgaris: different isozymes [Kumar 2012]
Substrates and products in Opuntia vulgaris: 4 2,6-dimethoxyphenol + O2 -> ? [Kumar 2012]; in the presence of metal ions (1 mM Cu2+ and 1 mM Mn2+), the enzyme form preheated at 6-90°C achieves 97% of Malachite green and 98.75% of Indigo blue (both at 2%, w/v) dye decolorization in 12 h. Activity with e.g. Alizarin red S, Congo red, Crystal violet, Eosin, Indigo blue, Lactophenol cotton blue, MG, Methylene blue, and Phenolphthalein, overview [Kumar 2012]
Metals and ions in Opuntia vulgaris: Cu2+ (activates 40% at 1 mM) [Kumar 2012]; Mn2+ (activates 40% at 1 mM) [Kumar 2012]
Inhibitors (-) in Opuntia vulgaris: cysteine-HCl (complete inhibition at 0.1 mM) [Kumar 2012]; EDTA (complete inhibition at 1 mM) [Kumar 2012]; Fe2+ (complete inhibition at 10 mM) [Kumar 2012]
Source tissue in Opuntia vulgaris: cladode [Kumar 2012]
pH optimum in Opuntia vulgaris: 10 (assay at) [Kumar 2012]
Temperature optimum in Opuntia vulgaris: 70-80 °C (assay at) [Kumar 2012]
Temperature range in Opuntia vulgaris: 30-100 °C (activity range) [Kumar 2012]
Stability in Opuntia vulgaris: the purified native enzyme is stable in 4 M urea [Kumar 2012]
Purification in Opuntia vulgaris: native enzyme from cladodes to homogeneity by anion exchange chromatography and gel filtration [Kumar 2012]

Protein in Schinus molle: studied in [Bar-Nun 1981, Joel 1978]
Substrates and products in Schinus molle: quinol + O2 -> ? + H2O [Bar-Nun 1981, Joel 1978]
Metals and ions in Schinus molle: copper (4 gatom per mol) [Bar-Nun 1981]; copper (3-4 gatom Cu per mol) [Bar-Nun 1981]
KM in Schinus molle: 1.25 mM for quinol [Bar-Nun 1981]
Specific activity in Schinus molle: depending on isozyme, substrate and pH [Bar-Nun 1981]; 1200 µmol/min/mg (substrate quinol, secretion) [Joel 1978]
Post-translational modification in Schinus molle: glycoprotein (sugar content 47-62% depending on method of analysis) [Bar-Nun 1981]
Subunits in Schinus molle: monomer (1 * 96000, SDS-PAGE) [Bar-Nun 1981]
Molecular weight in Schinus molle: 96000 Da (1 * 96000, SDS-PAGE) [Bar-Nun 1981]; 96000-110000 Da (sedimentation and diffusion constants) [Bar-Nun 1981]
pH optimum in Schinus molle: 6.2 (substrate quinol) [Bar-Nun 1981]
Storage in Schinus molle: 2°C, several weeks stable [Bar-Nun 1981]

Protein in Bacillus sp. MSK-01: studied in [Sondhi 2021]
Substrates and products in Bacillus sp. MSK-01: 2,2'-azino-bis(3-ethylbenzothiazoline-6-sulfonic acid) + O2 -> ? [Sondhi 2021]; guaiacol + O2 -> ? [Sondhi 2021]
Metals and ions in Bacillus sp. MSK-01: copper (multicoopper oxidase) [Sondhi 2021]
Inhibitors (-) in Bacillus sp. MSK-01: beta-mercaptoethanol [Sondhi 2021]; cysteine [Sondhi 2021]; dithiothreitol [Sondhi 2021]; Sodium azide [Sondhi 2021]
Molecular weight in Bacillus sp. MSK-01: 32000 Da [Sondhi 2021]
pH optimum in Bacillus sp. MSK-01: 4.5 (substrate: 2,2'-azino-bis(3-ethylbenzothiazoline-6-sulfonic acid)) [Sondhi 2021]; 8 (substrate: guaiacol) [Sondhi 2021]
Temperature optimum in Bacillus sp. MSK-01: 75 °C [Sondhi 2021]
Names used in Bacillus sp. MSK-01: MSK laccase [Sondhi 2021]

Protein in Fungi: overview [Mayer 1987]
Reaction and mechanism in Fungi: 4 benzenediol + O2 = 4 benzosemiquinone + 2 H2O (discussion of mechanism) [Mayer 1987]
Natural substrates and products in Fungi: involved in decomposition of lignin, discussion of physiological role [Mayer 1987]
Substrates and products in Fungi: o-diphenol + O2 -> ? [Mayer 1987]; p-cresol + O2 -> 6-hydroxy-4-methylcyclohexa-2,4-dienone + H2O [Mayer 1987]
Metals and ions in Fungi: copper (4 gatom per mol) [Mayer 1987]
Localisation in Fungi: extracellular [Mayer 1987]; intracellular [Mayer 1987]
Post-translational modification in Fungi: glycoprotein [Mayer 1987]
Molecular weight in Fungi: overview [Mayer 1987]
pH optimum in Fungi: overview [Mayer 1987]
pH stability in Fungi: unstable at alkaline pH [Mayer 1987]

Protein in Ganoderma sp.: studied in [Khammuang 2009]
Substrates and products in Ganoderma sp.: 2,2'-azino-bis(3-ethylbenzthiazoline-6-sulfonic acid) + O2 -> ? [Khammuang 2009]; Remazol Brilliant Blue R + O2 -> ? (the partial purified laccase shows a high efficient decolorization ability of Remazol Brilliant Blue R with 80.8% within 5 h at 30°C and pH 5.5) [Khammuang 2009]
Specific activity in Ganoderma sp.: 2.4 µmol/min/mg (partially purified enzyme) [Khammuang 2009]
Source tissue in Ganoderma sp.: fruit body [Khammuang 2009]
pH optimum in Ganoderma sp.: 4.5 (assay at) [Khammuang 2009]; 5.5 (optimum pH for the decolorization ability of Remazol Brilliant Blue R) [Khammuang 2009]
pH range in Ganoderma sp.: 3.7-8 [Khammuang 2009]
Temperature optimum in Ganoderma sp.: 30 °C (assay at) [Khammuang 2009]
Purification in Ganoderma sp.: native enzyme 3fold by ammonium sulfate fractionation and anion exchange chromatography [Khammuang 2009]; partial purification by ammonium sulfate precipitation and DEAE-cellulose column chromatography [Khammuang 2009]
Names used in Ganoderma sp.: p-diphenol:O2 oxidoreductase [Khammuang 2009]

Protein in Setaria viridis: studied in [Simoes 2020]
Metals and ions in Setaria viridis: copper copper-containing enzyme [Simoes 2020]
Function in Setaria viridis: a total of 52 genes encoding laccases (SvLAC1 to SvLAC52) are found in the genome of Setaria viridis, and phylogenetic analyses show that these genes are heterogeneously distributed among the characteristic six subclades of the family and are under relaxed selective constraints. Five SvLAC genes (SvLAC9, SvLAC13, SvLAC15, SvLAC50, and SvLAC52) fulfill the criteria established to identify lignin-related candidates: (1) phylogenetic proximity to previously characterized lignin-related laccases from other species, (2) similar expression pattern to that observed for lignin biosynthetic genes in the Setaria viridis elongating internode, and (3) high expression in Setaria viridis tissues undergoing active lignification Setaria viridis [Simoes 2020]
Source tissue in Setaria viridis: phloem parenchyma cell SvLAC13, SvLAC15 and SvLAC52 are strongly detected exclusively in sclerenchymatic fibers forming the hypodermis and in parenchyma cells located close to vascular bundles [Simoes 2020]; sclerenchyma SvLAC13, SvLAC15 and SvLAC52 are strongly detected exclusively in sclerenchymatic fibers forming the hypodermis and in parenchyma cells located close to vascular bundles. SvLAC50 is exclusively detected in sclerenchymatic fibers surrounding the vascular bundle [Simoes 2020]
Post-translational modification in Setaria viridis: glycoprotein [Simoes 2020]
Application in Setaria viridis: biotechnology five SvLAC genes (SvLAC9, SvLAC13, SvLAC15, SvLAC50, and SvLAC52) fulfill the criteria established to identify lignin-related candidates. They are strong candidates to be involved in lignin polymerization in Setaria viridis and might be good targets for lignin bioengineering strategies Setaria viridis [Simoes 2020]
Names used in Setaria viridis: SvLAC13 [Simoes 2020]; SvLAC15 [Simoes 2020]; SvLAC50 [Simoes 2020]; SvLAC52 [Simoes 2020]; SvLAC9 [Simoes 2020]

Protein in Albatrellus dispansus: studied in [Wang 2004b]
Substrates and products in Albatrellus dispansus: 2,2'-azinobis(3-ethylbenzothiazoline-6-sulfonic acid) + O2 -> ? + H2O [Wang 2004b]
Source tissue in Albatrellus dispansus: fruit body (fresh) [Wang 2004b]
Post-translational modification in Albatrellus dispansus: glycoprotein [Wang 2004b]
Subunits in Albatrellus dispansus: monomer (1 * 62000, SDS-PAGE) [Wang 2004b]; N-terminal sequence [Wang 2004b]
Molecular weight in Albatrellus dispansus: 62000 Da (gel filtration) [Wang 2004b]
pH optimum in Albatrellus dispansus: 4 [Wang 2004b]
pH range in Albatrellus dispansus: 6.5 (no enzymatic activity above) [Wang 2004b]
Temperature optimum in Albatrellus dispansus: 70 °C [Wang 2004b]
Application in Albatrellus dispansus: medicine (no inhibitory activity of enzyme against HIV-1 reverse transcriptase) [Wang 2004b]

Protein in Polyporus pinsitus: studied in [Kulys 2005]
Substrates and products in Polyporus pinsitus: 2,2,6,6-tetramethyl-piperidine-1-oxyl radical + O2 -> ? (i.e. TEMPO, model of synergistic TEMPO and activator PSPX oxidation) [Kulys 2005]
Metals and ions in Polyporus pinsitus: Cu2+ (copper-containing enzyme) [Kulys 2005]
Activators (+) in Polyporus pinsitus: 10-(3-propylsulfonate) phenoxazine (i.e. PSPX, activates 541times, model of synergistic substrate TEMPO and PSPX oxidation) [Kulys 2005]
KM in Polyporus pinsitus: MichaelisMenten kinetics, laccases copper type I redox potential [Kulys 2005]; 0.0095 mM for 2,2,6,6-tetramethyl-piperidine-1-oxyl radical (pH 5.0, 25°C, recombinant enzyme) [Kulys 2005]
Source tissue in Polyporus pinsitus: commercial preparation [Kulys 2005]
pH optimum in Polyporus pinsitus: 5 [Kulys 2005]
pH range in Polyporus pinsitus: 4.5-7.3 [Kulys 2005]
Temperature optimum in Polyporus pinsitus: 25 °C (assay at) [Kulys 2005]
Purification in Polyporus pinsitus: further purification of the commercial preparation by anion exchange chromatography [Kulys 2005]

Protein in Agaricus brasiliensis: V5XVN3 [Hamuro 2017]
Substrates and products in Agaricus brasiliensis: 2,2-azino-bis-(3-ethylbenzthiazoline-6-sulfonic acid) + O2 -> ? [Hamuro 2017]
pH stability in Agaricus brasiliensis: 4.5 (half live of mutant laccase in which sixteen original residues are replaced with those found in the phylogenetically inferred ancestral sequence: 63.0 min (at pH 6.0), 6.1 min (pH 10.5)) [Hamuro 2017]; 7.6 (half live of mutant laccase in which sixteen original residues are replaced with those found in the phylogenetically inferred ancestral sequence: 57.8 min (at pH 6.0)) [Hamuro 2017]
Thermal stability in Agaricus brasiliensis: 70 °C (the mutant enzyme is resistant to heat treatment of 10 min. The mutant protein loses 45% of its original activity after incubation for 1 h. Mutant laccase in which sixteen original residues are replaced with those found in the phylogenetically inferred ancestral sequence) [Hamuro 2017]; 80 °C (10 min, mutant enzyme retains 70% of its original activity, mutant laccase in which sixteen original residues are replaced with those found in the phylogenetically inferred ancestral sequence) [Hamuro 2017]; 85 °C (10 min, mutant enzyme retains 30% of its original activity, mutant laccase in which sixteen original residues are replaced with those found in the phylogenetically inferred ancestral sequence) [Hamuro 2017]
Cloning in Agaricus brasiliensis: attempts of heterologous expression of the wild-type laccase using a Pichia pastoris secretory expression system are unsuccessful most likely because the enzyme is too unstable and degrades immediately after production. Therefore the stability of the laccase is improved by using a phylogeny-based design method. A mutant laccase is created in which sixteen original residues are replaced with those found in the phylogenetically inferred ancestral sequence. The resulting mutant protein is successfully produced using the Pichia pastoris secretory expression system and then purified [Hamuro 2017]
Purification in Agaricus brasiliensis: attempts of heterologous expression of the wild-type laccase using a Pichia pastoris secretory expression system are unsuccessful most likely because the enzyme is too unstable and degrades immediately after production. Therefore the stability of the laccase is improved by using a phylogeny-based design method. A mutant laccase is created in which sixteen original residues are replaced with those found in the phylogenetically inferred ancestral sequence. The resulting mutant protein is successfully produced using the Pichia pastoris secretory expression system and then purified [Hamuro 2017]
Application in Agaricus brasiliensis: synthesis (the enzyme will serve as a useful tool for enzymatic polymerization of diphenolic compounds such as caffeic acid and ferulic acid) [Hamuro 2017]
Names used in Agaricus brasiliensis: Lac2a [Hamuro 2017]

Protein in Aspergillus nidulans: studied in [Herman 1983, Berman Kurtz 1982]
Substrates and products in Aspergillus nidulans: p-aminophenol + O2 -> ? [Herman 1983]; p-phenylenediamine + O2 -> ? + H2O [Herman 1983]
Specific activity in Aspergillus nidulans: depending on isozyme, substrate and pH [Berman Kurtz 1982]; 165.8 µmol/min/mg [Berman Kurtz 1982]
Source tissue in Aspergillus nidulans: tissue localization of laccase II [Herman 1983]
Post-translational modification in Aspergillus nidulans: glycoprotein (sugar content 12%, removable by endo-H-treatment) [Berman Kurtz 1982]
Subunits in Aspergillus nidulans: x * 80000, SDS-PAGE, enzyme differs from white-spore and green-spore strains [Berman Kurtz 1982]
Molecular weight in Aspergillus nidulans: 80000 Da (x * 80000, SDS-PAGE, enzyme differs from white-spore and green-spore strains) [Berman Kurtz 1982]; 96000-110000 Da (gel filtration) [Berman Kurtz 1982]

Protein in Cantharellus cibarius: studied in [Ng 2004]
Substrates and products in Cantharellus cibarius: 2,2'-azinobis(3-ethylbenzothiazoline-6-sulfonic acid) + O2 -> ? + H2O [Ng 2004]
Source tissue in Cantharellus cibarius: fruit body (fresh) [Ng 2004]
Subunits in Cantharellus cibarius: dimer (2 * 46000, SDS-PAGE) [Ng 2004]; N-terminal amino acid sequence [Ng 2004]
Molecular weight in Cantharellus cibarius: 46000 Da (2 * 46000, SDS-PAGE) [Ng 2004]; 92000 Da (gel filtration) [Ng 2004]
pH optimum in Cantharellus cibarius: 4 [Ng 2004]
Temperature optimum in Cantharellus cibarius: 50 °C [Ng 2004]
Application in Cantharellus cibarius: medicine (no inhibitory activity of enzyme against HIV-1 reverse transcriptase) [Ng 2004]

Protein in Pleurotus cornucopiae: studied in [Wong 2010]
Specific activity in Pleurotus cornucopiae: 17.3 µmol/min/mg (purified native enzyme) [Wong 2010]
Function in Pleurotus cornucopiae: physiological function (the enzyme inhibits proliferation of murine leukemia cell line L1210 and human heptoma cell line Hep-G2, and reduces the activity of HIV-1 reverse transcriptase, IC50 is 0.022 mM, but shows no mitogenic activity on mouse splenocytes, nor hemagglutinin/hemolytic activity towards rabbit erythrocytes) [Wong 2010]
Source tissue in Pleurotus cornucopiae: fruit body [Wong 2010]
Subunits in Pleurotus cornucopiae: x * 66000 [Wong 2010]
Molecular weight in Pleurotus cornucopiae: 66000 Da (x * 66000) [Wong 2010]
pH optimum in Pleurotus cornucopiae: 4 [Wong 2010]
Temperature optimum in Pleurotus cornucopiae: 40 °C [Wong 2010]
Purification in Pleurotus cornucopiae: native enzyme 16fold from fresh fruitig bodies by affinity chromatography, ion exchange chromatography, and gel filtration [Wong 2010]

References:
[Mayer 1987] Mayer, A.M. Polyphenol oxidases in plants - recent progress (1987), Phytochemistry, 26, 11-20.
[Mayer 1979] Mayer, A.M.; Harel, E. Polyphenol oxidases in plants (1979), Phytochemistry, 18, 193-215.
[Herman 1983] Herman, R.E.; Berman Kurtz, M.; Champe, S.P. Laccase localized in hulle cells and cleistothecial primordia of Aspergillus nidulans (1983), J. Bacteriol., 154, 955-964.
[Berman Kurtz 1982] Berman Kurtz, M.; Champe, S.P. Purification and characterization of the conidial laccase of Aspergillus nidulans (1982), J. Bacteriol., 151, 1338-1345.
[Bar-Nun 1981] Bar-Nun, N.; Mayer, A.M.; Sharon, N. Properties of laccase in Schinus molle (1981), Phytochemistry, 20, 407-408.
[Joel 1978] Joel, D.M.; Marbach, I.; Mayer, A.M. Laccase in Anacardiaceae (1978), Phytochemistry, 17, 796-797.
[Walker 1968] Walker, J.R.L. Studies on the diphenol oxidase of the phytopathogenic fungus Glomerella cingulata: Inhibition by quarternary ammonium compounds (1968), Phytochemistry, 7, 1231-1240.
[Iwasaki 1967] Iwasaki, H.; Matsubara, T.; Mori, T. A fungal laccase, its properties and reconstitution from its protein and copper (1967), J. Biochem., 61, 814-816.
[Saparrat 2002] Saparrat, M.C.N.; Guillen, F.; Arambarri, A.M.; Martinez, A.T.; Martinez, M.J. Induction, isolation, and characterization of two laccases from the white rot basidiomycete Coriolopsis rigida (2002), Appl. Environ. Microbiol., 68, 1534-1540.
[Ng 2004] Ng, T.B.; Wang, H.X. A homodimeric laccase with unique characteristics from the yellow mushroom Cantharellus cibarius (2004), Biochem. Biophys. Res. Commun., 313, 37-41.
[Wang 2004a] Wang, H.X.; Ng, T.B. Purification of a novel low-molecular-mass laccase with HIV-1 reverse transcriptase inhibitory activity from the mushroom Tricholoma giganteum (2004), Biochem. Biophys. Res. Commun., 315, 450-454.
[Wang 2004b] Wang, H.X.; Ng, T.B. A novel laccase with fair thermostability from the edible wild mushroom (Albatrella dispansus) (2004), Biochem. Biophys. Res. Commun., 319, 381-385.
[Farnet 2004] Farnet, A.M.; Criquet, S.; Cigna, M.; Gil, G.; Ferre, E. Purification of a laccase from Marasmius quercophilus induced with ferulic acid: reactivity towards natural and xenobiotic aromatic compounds (2004), Enzyme Microb. Technol., 34, 549-554.
[Zhang 2006] Zhang, M.; Wu, F.; Wei, Z.; Xiao, Y.; Gong, W. Characterization and decolorization ability of a laccase from Panus rudis (2006), Enzyme Microb. Technol., 39, 92-97.
[Kulys 2005] Kulys, J.; Vidziunaite, R. Kinetics of laccase-catalysed TEMPO oxidation (2005), J. Mol. Catal. B, 37, 79-83.
[Khammuang 2009] Khammuang, S.; Sarnthima, R. Laccase activity from fresh fruiting bodies of Ganoderma sp. MK05: Purification and remazol brilliant blue R decolorization (2009), J. Biol. Sci., 9, 83-87.
[Wong 2010] Wong, J.H.; Ng, T.B.; Jiang, Y.; Liu, F.; Cho, S.; Sze, W.; Zhang, K.Y. Purification and characterization of a laccase with inhibitory activity toward HIV-1 reverse transcriptase and tumor cells from an edible mushroom (Pleurotus cornucopiae) (2010), Protein Pept. Lett., 17, 1040-1047.
[Kumar 2012] Kumar, G.N.; Srikumar, K. Characterization of xerophytic thermophilic laccase exhibiting metal ion-dependent dye decolorization potential (2012), Appl. Biochem. Biotechnol., 167, 662-676.
[Geng 2016] Geng, A.; Wu, J.; Xie, R.R.; Li, X.; Chang, F.X.; Sun, J.Z. Characterization of a laccase from a wood-feeding termite, Coptotermes formosanus (2016), Insect Sci., 25, 251-258.
[Hamuro 2017] Hamuro, Y.; Tajima, K.; Matsumoto-Akanuma, A.; Sakamoto, S.; Furukawa, R.; Yamagishi, A.; Ohno, N.; Akanuma, S. Characterization of a thermostable mutant of Agaricus brasiliensis laccase created by phylogeny-based design (2017), J. Biosci. Bioeng., 124, 623-629 .
[Mancini 2017] Mancini, S.; Kumar, R.; Mishra, V.; Solioz, M. Desulfovibrio DA2_CueO is a novel multicopper oxidase with cuprous, ferrous and phenol oxidase activity (2017), Microbiology, 163, 1229-1236 .
[Khatami 2022] Khatami, S.H.; Vakili, O.; Movahedpour, A.; Ghesmati, Z.; Ghasemi, H.; Taheri-Anganeh, M. Laccase Various types and applications (2022), Biotechnol. Appl. Biochem., FEHLT, 0000 .
[Sondhi 2021] Sondhi, S.; Kaur, R.; Madan, J. Purification and characterization of a novel white highly thermo stable laccase from a novel Bacillus sp. MSK-01 having potential to be used as anticancer agent (2021), Int. J. Biol. Macromol., 170, 232-238 .
[Simoes 2020] Simoes, M.S.; Carvalho, G.G.; Ferreira, S.S.; Hernandes-Lopes, J.; de Setta, N.; Cesarino, I. Genome-wide characterization of the laccase gene family in Setaria viridis reveals members potentially involved in lignification (2020), Planta, 251, 46 .